col27a1b (ZFIN:ZDB-GENE-100119-2)
Organism: Danio rerio
Type: Gene Ontology causal activity model

Annotated activities:
- col27a1b acts causally upstream of or within notochord morphogenesis [genetic interaction: PMID 20041163]
- col27a1b acts causally upstream of or within skeletal system development [genetic interaction: PMID 20041163]
- col27a1b acts causally upstream of or within bone mineralization [genetic interaction: PMID 20041163]